Organism: Mus musculus (Mouse)

Member: Cholesterol side-chain cleavage enzyme, mitochondrial, gene Cyp11a1, UniProt Q9QZ82, EC 1.14.15.6
  6 reduced [adrenodoxin] + cholesterol + 3 O2 + 6 H(+) => 4-methylpentanal + pregnenolone + 6 oxidized [adrenodoxin] + 4 H2O [RHEA:35739]
  2 reduced [adrenodoxin] + cholesterol + O2 + 2 H(+) => (22R)-hydroxycholesterol + 2 oxidized [adrenodoxin] + H2O [RHEA:34335]
  (22R)-hydroxycholesterol + 2 reduced [adrenodoxin] + O2 + 2 H(+) => (20R,22R)-20,22-dihydroxycholesterol + 2 oxidized [adrenodoxin] + H2O [RHEA:34339]
  (20R,22R)-20,22-dihydroxycholesterol + 2 reduced [adrenodoxin] + O2 + 2 H(+) => 4-methylpentanal + pregnenolone + 2 oxidized [adrenodoxin] + 2 H2O [RHEA:34343]
  Cofactors: heme
  Location: Mitochondrion inner membrane; Peripheral membrane protein
  Function: A cytochrome P450 monooxygenase that catalyzes the side-chain hydroxylation and cleavage of cholesterol to pregnenolone, the precursor of most steroid hormones. Catalyzes three sequential oxidation reactions of cholesterol, namely the hydroxylation at C22 followed with the hydroxylation at C20 to yield 20R,22R-hydroxycholesterol that is further cleaved between C20 and C22 to yield the C21-steroid pregnenolone and 4-methylpentanal. Mechanistically, uses molecular oxygen inserting one oxygen atom into a substrate and reducing the second into a water molecule. Two electrons are provided by NADPH via a two-protein mitochondrial transfer system comprising flavoprotein FDXR (adrenodoxin/ferredoxin reductase) and nonheme iron-sulfur protein FDX1 or FDX2 (adrenodoxin/ferredoxin).
  Evidence for the pathway: by similarity
Member: Cholesterol 24-hydroxylase, gene Cyp46a1, UniProt Q9WVK8, EC 1.14.14.25
  cholesterol + reduced [NADPH--hemoprotein reductase] + O2 => (24S)-hydroxycholesterol + oxidized [NADPH--hemoprotein reductase] + H2O + H(+) [RHEA:22716] PMID:10377398, PMID:28190002
  cholestanol + reduced [NADPH--hemoprotein reductase] + O2 => (24S)-hydroxycholestanol + oxidized [NADPH--hemoprotein reductase] + H2O + H(+) [RHEA:53808] PMID:28190002
  7-dehydrocholesterol + reduced [NADPH--hemoprotein reductase] + O2 => cholesta-5,7-dien-3beta,24S-diol + oxidized [NADPH--hemoprotein reductase] + H2O + H(+) [RHEA:53244]
  7-dehydrocholesterol + reduced [NADPH--hemoprotein reductase] + O2 => cholesta-5,7-dien-3beta,25-diol + oxidized [NADPH--hemoprotein reductase] + H2O + H(+) [RHEA:53240]
  desmosterol + reduced [NADPH--hemoprotein reductase] + O2 => (24Z),26-hydroxydesmosterol + oxidized [NADPH--hemoprotein reductase] + H2O + H(+) [RHEA:53236]
  desmosterol + reduced [NADPH--hemoprotein reductase] + O2 => (24S)-25-epoxycholesterol + oxidized [NADPH--hemoprotein reductase] + H2O + H(+) [RHEA:53232]
  4beta-hydroxycholesterol + reduced [NADPH--hemoprotein reductase] + O2 => 4beta,24S-dihydroxycholesterol + oxidized [NADPH--hemoprotein reductase] + H2O + H(+) [RHEA:46392]
  (24S)-hydroxycholesterol + reduced [NADPH--hemoprotein reductase] + O2 => (24S,25R)-24,26-dihydroxycholesterol + oxidized [NADPH--hemoprotein reductase] + H2O + H(+) [RHEA:46388]
  (24S)-hydroxycholesterol + reduced [NADPH--hemoprotein reductase] + O2 => 24S,25-dihydroxycholesterol + oxidized [NADPH--hemoprotein reductase] + H2O + H(+) [RHEA:46384]
  7alpha-hydroxycholesterol + reduced [NADPH--hemoprotein reductase] + O2 => (24S)-7alpha-dihydroxycholesterol + oxidized [NADPH--hemoprotein reductase] + H2O + H(+) [RHEA:46380]
  progesterone + reduced [NADPH--hemoprotein reductase] + O2 => 17alpha-hydroxyprogesterone + oxidized [NADPH--hemoprotein reductase] + H2O + H(+) [RHEA:46308]
  testosterone + reduced [NADPH--hemoprotein reductase] + O2 => 16beta,17beta-dihydroxyandrost-4-en-3-one + oxidized [NADPH--hemoprotein reductase] + H2O + H(+) [RHEA:46304]
  testosterone + reduced [NADPH--hemoprotein reductase] + O2 => 2-hydroxytestosterone + oxidized [NADPH--hemoprotein reductase] + H2O + H(+) [RHEA:46300]
  testosterone + reduced [NADPH--hemoprotein reductase] + O2 => 6beta,17beta-dihydroxyandrost-4-en-3-one + oxidized [NADPH--hemoprotein reductase] + H2O + H(+) [RHEA:46296]
  Cofactors: heme
  Location: Endoplasmic reticulum membrane; Single-pass membrane protein. Microsome membrane; Single-pass membrane protein. Postsynapse. Presynapse. Cell projection, dendrite
  Function: P450 monooxygenase that plays a major role in cholesterol homeostasis in the brain. Primarily catalyzes the hydroxylation (with S stereochemistry) at C-24 of cholesterol side chain, triggering cholesterol diffusion out of neurons and its further degradation (PubMed:10377398, PubMed:16505352, PubMed:28190002). By promoting constant cholesterol elimination in neurons, may activate the mevalonate pathway and coordinate the synthesis of new cholesterol and nonsterol isoprenoids involved in synaptic activity and learning (PubMed:16505352). Further hydroxylates cholesterol derivatives and hormone steroids on both the ring and side chain of these molecules, converting them into active oxysterols involved in lipid signaling and biosynthesis (By similarity). Acts as an epoxidase converting cholesta-5,24-dien-3beta-ol/desmosterol into (24S),25-epoxycholesterol, an abundant lipid ligand of nuclear NR1H2 and NR1H3 receptors shown to promote neurogenesis in developing brain (By similarity). May also catalyze the oxidative metabolism of xenobiotics, such as clotrimazole (By similarity).
  Evidence for the pathway: by similarity

Pathway: C21-steroid hormone metabolism (lipid metabolism) in Mus musculus (Mouse).
